Glycerophospholipid metabolism in Lactobacillus helveticus (strain DPC 4571)

Class: Membrane lipid metabolism

Member: Glycerol-3-phosphate dehydrogenase [NAD(P)+], gene gpsA (lhv_0725), UniProt A8YUC9, EC 1.1.1.94
  dihydroxyacetone phosphate + NADH + H(+) => sn-glycerol 3-phosphate + NAD(+) [RHEA:11092]
  dihydroxyacetone phosphate + NADPH + H(+) => sn-glycerol 3-phosphate + NADP(+) [RHEA:11096]
  Location: Cytoplasm
  Function: Catalyzes the reduction of the glycolytic intermediate dihydroxyacetone phosphate (DHAP) to sn-glycerol 3-phosphate (G3P), the key precursor for phospholipid synthesis.
  Evidence for the pathway: by sequence model
